# LRRTM2
Organism: Homo sapiens
Protein name: Leucine-rich repeat transmembrane neuronal protein 2

Receptors in cell-cell communication lists:
FGFR4 (Fibroblast growth factor receptor 4): listed by Cellinker (via LIANA), NicheNet v2
IGDCC4 (Immunoglobulin superfamily DCC subclass member 4): listed by Cellinker (via LIANA), NicheNet v2
NRXN1 (Neurexin-1): listed by CellPhoneDB v5, ConnectomeDB2025; Signaling by Leucine-Rich Repeat Transmembrane Neuronal Protein; ligand-receptor; PMID 29100073, 20064387, 20064388, 20519524, 21424692, 30262834
NRXN2 (Neurexin-2): listed by CellPhoneDB v5, ConnectomeDB2025; Signaling by Leucine-Rich Repeat Transmembrane Neuronal Protein; ligand-receptor; inferred from the human pair; PMID 29100073, 20519524, 21424692
NRXN3 (Neurexin-3): listed by CellPhoneDB v5, ConnectomeDB2025; Signaling by Leucine-Rich Repeat Transmembrane Neuronal Protein; ligand-receptor; inferred from the human pair; PMID 29100073, 20519524
OSCAR (Osteoclast-associated immunoglobulin-like receptor): listed by Cellinker (via LIANA), NicheNet v2
PRTG (Protogenin): listed by Cellinker (via LIANA), NicheNet v2
TREML2 (Trem-like transcript 2 protein): listed by Cellinker (via LIANA), NicheNet v2
UNC5A (Netrin receptor UNC5A): listed by Cellinker (via LIANA), NicheNet v2
FGFR3 (Fibroblast growth factor receptor 3): listed by NicheNet v2
MICA (MHC class I polypeptide-related sequence A): listed by Cellinker (via LIANA)
MOG (Myelin-oligodendrocyte glycoprotein): listed by NicheNet v2
SEMA4G (Semaphorin-4G): listed by Cellinker (via LIANA)